RTN2: innate immunity interactions
Curated in InnateDB. Organism: Homo sapiens.

EGR1 interacts with RTN2 (physical association; RTN2 dna). chromatin immunoprecipitation assay, prostate cancer cell line, PMID 19032775